MNXR109261: reaction in the MetaNetX namespace

Reaction: Reduced acceptor (MNXM1102419) + coproporphyrin I (MNXM167473) = coproporphyrinogen I (MNXM1322) + Acceptor (MNXM8975)
Not balanced or not checked.
Compounds:
- Reduced acceptor (MNXM1102419; keggC:C00030)
- coproporphyrin I (MNXM167473; chebi:167478), C36H34N4O8, charge -4, SMILES CC1=C2/C=C3\N=C(/C=C4\N/C(=C\C5=N/C(=C\C(=C1CCC(=O)[O-])N2)C(C)=C5CCC(=O)[O-])C(C)=C4CCC(=O)[O-])C(C)=C3CCC(=O)[O-]
- coproporphyrinogen I (MNXM1322; chebi:62631), C36H40N4O8, charge -4, SMILES CC1=C2CC3=C(CCC(=O)[O-])C(C)=C(CC4=C(CCC(=O)[O-])C(C)=C(CC5=C(CCC(=O)[O-])C(C)=C(CC(=C1CCC(=O)[O-])N2)N5)N4)N3
- Acceptor (MNXM8975; keggC:C00028)

The same reaction in each source database:
- KEGG R04973: Coproporphyrinogen I + Acceptor <=> Coproporphyrin I + Reduced acceptor + 6 H+
